Pathway: 1-deoxy-D-xylulose 5-phosphate biosynthesis
Organism: Saccharopolyspora erythraea (strain ATCC 11635 / DSM 40517 / JCM 4748 / NBRC 13426 / NCIMB 8594 / NRRL 2338)

Class: Metabolic intermediate biosynthesis

Sub-pathway: 1-deoxy-D-xylulose 5-phosphate from D-glyceraldehyde 3-phosphate and pyruvate
Step 1 of 1: 1-deoxy-D-xylulose-5-phosphate synthase, gene dxs (SACE_1815), UniProt A4FAQ5, EC 2.2.1.7
  D-glyceraldehyde 3-phosphate + pyruvate + H(+) = 1-deoxy-D-xylulose 5-phosphate + CO2 [RHEA:12605]
  Cofactors: Mg(2+), thiamine diphosphate
  Function: Catalyzes the acyloin condensation reaction between C atoms 2 and 3 of pyruvate and glyceraldehyde 3-phosphate to yield 1-deoxy-D-xylulose-5-phosphate (DXP).
  Evidence for the pathway: by sequence model
